# References for The Outer Membrane Protein Secreting Main Terminal Branch (MTB) Family (TC 3.A.15)

Buyuktimkin, B. and M.H. Saier, Jr. (2015). Comparative genomic analyses of transport proteins encoded within the genomes of Leptospira species. Microb. Pathog. 88: 52-64.
De Buck, E., J. Anné and E. Lammertyn. (2007). The role of protein secretion systems in the virulence of the intracellular pathogen Legionella pneumophila. Microbiology. 153:3948-3953.
Filloux, A., G. Michel, and M. Bally. (1998). GSP-dependent protein secretion in Gram-negative bacteria: transport across the outer membrane involves common mechanisms in different bacteria. EMBO J. 9: 4323-4329.
Hales, L.M. and H.A. Shuman. (1999). Legionella pneumophila contains a type II general secretion pathway required for growth in amoebae as well as for secretion of the Msp protease. Infect. Immun. 67: 3662-3666.
Jakovljevic, V., S. Leonardy, M. Hoppert, and L. Søgaard-Andersen. (2008). PilB and PilT are ATPases acting antagonistically in type IV pilus function in Myxococcus xanthus. J. Bacteriol. 190: 2411-2421.
Johnson, T.L., M.E. Scott, and M. Sandkvist. (2007). Mapping critical interactive sites within the periplasmic domain of the Vibrio cholerae type II secretion protein EpsM. J. Bacteriol. 189: 9082-9089.
Kolappan, S. and L. Craig. (2013). Structure of the cytoplasmic domain of TcpE, the inner membrane core protein required for assembly of the Vibrio cholerae toxin-coregulated pilus. Acta Crystallogr D Biol Crystallogr 69: 513-519.
McLaughlin, L.S., R.J. Haft, and K.T. Forest. (2012). Structural insights into the Type II secretion nanomachine. Curr. Opin. Struct. Biol. 22: 208-216.
Pugsley, A.P. (1993). The complete general secretory pathway in gram-negative bacteria. Microbiol Rev. 57: 50-108.
Rossier, O., S.R. Starkenburg, and N.P. Cianciotto. (2004). Legionella pneumophila Type II Protein Secretion Promotes Virulence in the A/J Mouse Model of Legionnaires' Disease Pneumonia. Infection and Immunity. 72(1):310-321.
Sandkvist, M. (2001). Biology of type II secretion. Mol. Microbiol. 40: 271-283.
Wiesner, R.S., D.R. Hendrixson, and V.J. DiRita. (2003). Natural transformation of Campylobacter jejuni requires components of a type II secretion system. J. Bacteriol. 185: 5408-5418.
Wu, S.S., J. Wu, Y.L. Cheng, and D. Kaiser. (1998). The pilH gene encodes an ABC transporter homologue required for type IV pilus biogenesis and social gliding motility in Myxococcus xanthus. Mol. Microbiol. 29: 1249-1261.